PKMYT1 (protein kinase, membrane associated tyrosine/threonine 1)
Signalling relations curated in SPIKE. Organism: Homo sapiens.

- Upstream: PLK1 inhibits (-) PKMYT1 by phosphorylation. Extracted automatically from Kegg XML filespath:hsa04110 [Nakajima 2003, PMID 12738781]
- Upstream: CDK1 regulates (effect not stated) PKMYT1 by phosphorylation [Booher 1997, PMID 9268380]
- Downstream: PKMYT1 activates (+) cyclin B1*/CDC2, acting on CCNB1. Phosphorylation only when CDC2 is bound to the cyclin D.PMID: 10373560PMID: 9001210PMID: 12814430 Generated from Curie catalysis re238_c_s485 and reaction () [Liu 1997, PMID 9001210] [Liu 1999, PMID 10373560] [Calzone 2008, PMID 18319725]
- Downstream: PKMYT1 inhibits (-) CDK1. Extracted automatically from Kegg XML filespath:hsa04110
- Downstream: PKMYT1 inhibits (-) CycB-Cdc2 by phosphorylation, acting on CDK1 [Liu 1997, PMID 9001210]
- Interacts with: CDK1 (Y2H) [PMID 17145710]; PIN1 (IP) [PMID 16713569]; CCNB1 (Y2H) [PMID 17145710]